CD47 regulation of autophagy
CD47 signaling pathways controlling cellular differentiation and responses to stress. David R. Soto-Pantoja, et al. Crit Rev Biochem Mol Biol. ;50(3):212-230. PMC4822708, F7

CD47 regulation of autophagy. In the presence of cellular stress, blockade of CD47 activates gene expression of beclin-1 and autophagy related proteins (ATG) 5 and 7 that limit BCL-2 mediated pathways to induce cell death. The increase in beclin-1 ATG5 and ATG7 leads to increased autophagic flux by increasing expression of LC3 to form the autophagosome membrane and stimulates p62, which targets unwanted cargo to be degraded in the autophagosome. The radioprotective effect of CD47 is reversed by the administration of 3-methyladenine (3-MA), which inhibits early activation of autophagy, or the lysosomotropic agent hydroxychloroquine (HCQ), which inhibits autophagy at late stages of the pathway.

Possible Homo sapiens genes, matched automatically to the figure's text: CD47, ATG7, ATG5
